C3 acid pathway in Flaveria pringlei

Class: Photosynthesis

Member: NADP-dependent malic enzyme, chloroplastic, gene MODA, UniProt P36444, EC 1.1.1.40
  (S)-malate + NADP(+) = pyruvate + CO2 + NADPH [RHEA:18253]
  oxaloacetate + H(+) = pyruvate + CO2 [RHEA:15641]
  Cofactors: Mg(2+), Mn(2+)
  Location: Plastid, chloroplast
Member: Phosphoenolpyruvate carboxylase, gene PPCA1, UniProt Q01647, EC 4.1.1.31
  oxaloacetate + phosphate = phosphoenolpyruvate + hydrogencarbonate [RHEA:28370]
  Cofactors: Mg(2+)
  Regulation: By light-reversible phosphorylation.
  Location: Cytoplasm
  Function: Through the carboxylation of phosphoenolpyruvate (PEP) it forms oxaloacetate, a four-carbon dicarboxylic acid source for the tricarboxylic acid cycle.
